Pathway figure: Summary: Mcl-1 confers protection of Her2-positive BC cells to hypoxia—therapeutic implications
Paper: Mcl-1 confers protection of Her2-positive breast cancer cells to hypoxia: therapeutic implications. Muhammad Hasan Bashari, et al. Breast Cancer Res. 2016;18:26. PMC4769490, Fig. 8
Candidate Homo sapiens genes, from OCR of the figure and alias matching: CASP8, CASP1, MCL1, CASP2, CASP6, CASP3, CASP4, CASP12, CASP7, ERBB2, CASP5, CASP9, CASP14, CASP10

Caption: Summary: Mcl-1 confers protection of Her2-positive BC cells to hypoxia—therapeutic implications. Homodimerization of Her2 with Her2 or heterodimerization of Her2 with Her3 enhances phospho-inositol 3-kinase (PI3K)/AKT and RAS/mitogen-activated protein kinase (MAPK) pathways, which regulate BC cell proliferation, survival, and migration, as well as angiogenesis [, ]. The Her2 inhibitor trastuzumab [] binds to the C-terminal portion of Her2. Another Her2 inhibitor, lapatinib [], binds to the ATP binding site of Her2, but also Her1. Similar to siHER2, trastuzumab and lapatinib inhibit downstream signaling events, induce apoptosis, and inhibit proliferation of BC cells (red lines). Here we show a novel role for the antiapoptotic Bcl-2 family member Mcl-1 in Her2-positive BC cell adaptation to hypoxia. Specifically, our results show that Mcl-1 forms a protein complex with Her2 at the mitochondrial membrane and stabilizes Her2 by inhibiting its ubiquitination. Conversely, genetically (siMCL1) or pharmacologically (EU-5346) targeting Mcl-1 triggers ubiquitination and proteosomal degradation of Her2, thereby inducing apoptosis, and inhibiting proliferation and spheroid formation under hypoxic conditions. In addition, our results indicate the existence of a Mcl-1-dependent survival pathway in Her2-positive BC cells, which is independent of the Mcl-1–Her2 axis supporting the therapeutic benefit of combining Her2 (red lines) and Mcl-1 inhibitor (blue lines). Importantly, based on these findings, targeting Mcl-1 is also active in Her2-positive BC cells resistant to Her2 inhibitors, including a brain-primed Her2-positive cell line. Her human epidermal growth factor receptor, Mcl-1 myeloid cell leukemia-1. (Color figure online)
